Paclitaxel
Sus scrofa, Comparative Toxicogenomics Database, MeSH D017239

Effects on cell and tissue processes:
- Paclitaxel inhibits the reaction [cupric chloride inhibits the reaction [[Guanosine Triphosphate co-treated with Egtazic Acid] results in increased microtubule polymerization]], in Brain, Microtubules (PMID 24853401)
- Paclitaxel results in increased tubulin complex assembly (PMID 24748653)
